# THRB
Type: protein
Organism: Homo sapiens
Identifier: P10828
Protein name: Thyroid hormone receptor beta

Curated causal relations that act on it:
3,3',5'-triiodothyronine (small molecule) up-regulates the activity of THRB by binding.
  Evidence (PMID 29407449; Homo sapiens, hypophysis): T3 binds its receptor (TR) in the nucleus. TRs are ligand-dependent transcription factors belonging to the type II group of NHRs. TRs are encoded by two genes, Thra and Thrb.

RXRA (Retinoic acid receptor RXR-alpha) up-regulates THRB by binding.
  Evidence (PMID 10976919; Homo sapiens): Like many receptors belonging to the superfamily of steroid/thyroid nuclear receptors, thyroid hormone receptors (trs) bind to specific th-dna responsive elements (tre) upstream of target gene in heterodimeric complex with the 9-cis retinoid acid receptor (rxr

RXRB (Retinoic acid receptor RXR-beta) up-regulates THRB by binding.
  Evidence (PMID 10976919; Homo sapiens): Like many receptors belonging to the superfamily of steroid/thyroid nuclear receptors, thyroid hormone receptors (trs) bind to specific th-dna responsive elements (tre) upstream of target gene in heterodimeric complex with the 9-cis retinoid acid receptor (rxr

TRIP11 (Thyroid receptor-interacting protein 11) up-regulates THRB by binding.
  Evidence (PMID 9256431; Homo sapiens): Trip230 binds to rb independently of thyroid hormone while it forms a complex with tr in a thyroid hormone-dependent manner. Ectopic expression of the protein trip230 in cells, but not a mutant form that does not bind to tr, enhances specifically tr-dependent transcriptional activity.

3,3',5'-triiodothyronine (small molecule) up-regulates the activity of THRB by chemical activation.
  Evidence (PMID 2158622; Rattus norvegicus, liver): We determined the affinity for T3 and analog binding characteristics of the translational products of c-erbA a- and /3-probes together with hepatic nuclear extracts.

D-thyroxine (small molecule) up-regulates the activity of THRB by chemical activation.
  Evidence (PMID 6777394; Homo sapiens, thyroid epithelial cell): The high levels of circulating D-T4 and presumably of circulating D-T3 originating from the peripheral conversion of D-T4 achieved after the chronic administration of D-T4 (Choloxin) may be responsible for a high degree of saturation of the human pituitary nuclear T3 receptors, thus resulting in the suppression of the TRH-induced TSH response.

L-thyroxine (small molecule) up-regulates the activity of THRB by chemical activation.
  Evidence (PMID 2158622; Rattus norvegicus, liver): We determined the affinity for T3 and analog binding characteristics of the translational products of c-erbA a- and /3-probes together with hepatic nuclear extracts.

ASXL3 (Putative Polycomb group protein ASXL3) down-regulates the activity of THRB by binding.
  Evidence (PMID 25450400; Homo sapiens, HEP-3B cell): We determined that ASXL3 depletion augments the ligand-induced transcriptional activities of LXRα and TRβ, which were repressed by ASXL3 overexpression. The ligand-dependent interactions of ASXL3 with LXRα and TRβ were demonstrated by the GST pull-down and immunoprecipitation analyses. We confirmed that ASXL3 suppresses the expression of LXRα target genes through its recruitment to the LXR-response elements.

ERK1/2 (protein family: MAPK3, MAPK1) down-regulates the activity of THRB by phosphorylation.
  Evidence (PMID 12809513; Homo sapiens; inferred from 70% family members): We concluded that serine 142 of the tr dbd is the likely site of phosphorylation by t(4)-activated mapk and that the docking site on tr for activated mapk includes residues 128-133 (kgffrr), a basic amino acid-enriched motif novel for mapk substrates. Tr mutations in the proposed mapk docking domain and at residue 142 modulated t(4)-conditioned shedding of co-repressor and recruitment of co-activator proteins by the receptor, and they altered transcriptional activity of tr in a thyroid hormone response element-luciferase reporter assay.

Gbeta (protein family: GNB5, GNB3, GNB1, GNB2, GNB4) down-regulates the activity of THRB by phosphorylation.
  Evidence (PMID 12809513; Homo sapiens; inferred from 70% family members): We concluded that serine 142 of the tr dbd is the likely site of phosphorylation by t(4)-activated mapk and that the docking site on tr for activated mapk includes residues 128-133 (kgffrr), a basic amino acid-enriched motif novel for mapk substrates. Tr mutations in the proposed mapk docking domain and at residue 142 modulated t(4)-conditioned shedding of co-repressor and recruitment of co-activator proteins by the receptor, and they altered transcriptional activity of tr in a thyroid hormone response element-luciferase reporter assay.

MAPK1 (Mitogen-activated protein kinase 1) down-regulates the activity of THRB by phosphorylation at Ser142 (IQKNLHPsYSCKYEG).
  Evidence (PMID 12809513; Homo sapiens): We concluded that serine 142 of the tr dbd is the likely site of phosphorylation by t(4)-activated mapk and that the docking site on tr for activated mapk includes residues 128-133 (kgffrr), a basic amino acid-enriched motif novel for mapk substrates. Tr mutations in the proposed mapk docking domain and at residue 142 modulated t(4)-conditioned shedding of co-repressor and recruitment of co-activator proteins by the receptor, and they altered transcriptional activity of tr in a thyroid hormone response element-luciferase reporter assay.

MAPK3 (Mitogen-activated protein kinase 3) down-regulates the activity of THRB by phosphorylation at Ser142 (IQKNLHPsYSCKYEG).
  Evidence (PMID 12809513; Homo sapiens): We concluded that serine 142 of the tr dbd is the likely site of phosphorylation by t(4)-activated mapk and that the docking site on tr for activated mapk includes residues 128-133 (kgffrr), a basic amino acid-enriched motif novel for mapk substrates. Tr mutations in the proposed mapk docking domain and at residue 142 modulated t(4)-conditioned shedding of co-repressor and recruitment of co-activator proteins by the receptor, and they altered transcriptional activity of tr in a thyroid hormone response element-luciferase reporter assay.